TRAF3: pathway-derived functional interactions
Reactome functional interaction network. Organism: Homo sapiens.

TRAF3 acts on [activation] MAP3K1, MAP4K4, MAPK10, MAPK8, MAPK9.
TRAF3 acts on [catalysis, inhibition, same complex, shared input] TBK1.
TRAF3 acts on [catalysis, shared input] RPS27A, UBA52, UBB, UBC.
TRAF3 acts on and is acted on by [activation, catalysis, same complex, shared input] BIRC2, BIRC3, MAP3K14, TRAF2.
TRAF3 is acted on by [activation, same complex, same reaction, shared input] CD40, CD40LG.
TRAF3 is acted on by [catalysis] ADRM1, OTUD5, PSMA1, PSMA2, PSMA3, PSMA4, PSMA5, PSMA6, PSMA7, PSMB1, PSMB2, PSMB3, PSMB4, PSMB5, PSMB6, PSMB7, PSMC1, PSMC2, PSMC3, PSMC4, PSMC5, PSMC6, PSMD1, PSMD11, PSMD12, PSMD13, PSMD14, PSMD2, PSMD3, PSMD6, PSMD7, PSMD8, RNF216, SEM1.
TRAF3 is acted on by [expression control] BCL3, EP300, IRF4, MEF2A, MEF2C, NFKB1, RAD21, WRNIP1.
TRAF3 is functionally linked, without direction, to [predicted, same complex, shared input] TRAF6.
TRAF3 is functionally linked, without direction, to [predicted, same complex] TNFRSF17.
TRAF3 is functionally linked, without direction, to [same complex, same reaction, shared input] LTA, LTB, LTBR, OPTN, TNF, TNFRSF11A, TNFRSF12A, TNFRSF13C, TNFRSF1B, TNFSF11, TNFSF12, TNFSF13B, TNFSF14.
TRAF3 is functionally linked, without direction, to [same complex, same reaction] CDK4.
TRAF3 is functionally linked, without direction, to [same complex, shared input] CD40 LIGAND, IFIH1, IKBKE, IRF3, IRF7, MAVS, OTUB1, RIGI, RNF135, TANK, TLR3, TRIM25, TRIM4.
TRAF3 is functionally linked, without direction, to [same complex] TRAF1.
TRAF3 is functionally linked, without direction, to [shared input] SIKE1.
TRAF3 is inhibited by (-) [inhibition, same complex, shared input] CD14, LY96, TICAM1, TICAM2, TLR4.
TRAF3 is inhibited by (-) [inhibition] PTPN11, SARM1.